Reaction: NADH + H+ + O2 + o-Xylene <-> NAD+ + H2O + 2-Methylbenzyl alcohol (SABIO-RK)